Reaction: beta-amyrin (MNXM1077) = avenacin A-1 (MNXM735993)
Not balanced or not checked.
Compounds:
- beta-amyrin (MNXM1077; chebi:10352), C30H50O, charge 0, SMILES CC1(C)CC[C@]2(C)CC[C@]3(C)C(=CC[C@@H]4[C@@]5(C)CC[C@H](O)C(C)(C)[C@@H]5CC[C@]43C)[C@@H]2C1
- avenacin A-1 (MNXM735993; chebi:27408), C55H83NO21, charge 0, SMILES CNC1=C(C(=O)O[C@H]2C[C@@]3(C)[C@@H](C[C@@]2(C)C=O)[C@@]24O[C@@H]2C[C@@H]2[C@@]5(C)CC[C@H](O[C@@H]6OC[C@H](O[C@@H]7O[C@H](CO)[C@@H](O)[C@H](O)[C@H]7O)[C@H](O)[C@H]6O[C@@H]6O[C@H](CO)[C@@H](O)[C@H](O)[C@H]6O)[C@@](C)(CO)[C@@H]5CC[C@@]2(C)[C@]4(C)C[C@@H]3O)C=CC=C1

The same reaction in each source database:
- ModelSEED: beta-Amyrin = Avenacin A-1

Names: RXN-9924.c

Source identifiers: ModelSEED rxn25939
MetaNetX MNXR177607
